Class: enzyme

Members:
SCY1 like pseudokinase 1: SCYL1 (SCY1 like pseudokinase 1)
SCY1 like pseudokinase 2: SCYL2 (SCY1 like pseudokinase 2)

Target family: SCY1 family